A KEGG ortholog group

Reactions catalysed
  (S)-3-Hydroxybutanoyl-CoA <=> Crotonoyl-CoA + H2O (R03026)

Pathways
  Butanoate metabolism (map00650)
  Metabolic pathways (map01100)
  Biosynthesis of secondary metabolites (map01110)
  Carbon metabolism (map01200)

Functional classification
  Enzymes > 4. Lyases > 4.2  Carbon-oxygen lyases > 4.2.1  Hydro-lyases > 4.2.1.150  this ortholog

Name of this ortholog: short-chain-enoyl-CoA hydratase
KEGG ortholog K01715
Symbol: crt
EC: 4.2.1.150

Genes in model organisms
  Bacillus subtilis subsp. subtilis 168: yngF

Cross-references
  COG: COG1024

References
  Boynton ZL et al. Cloning, sequencing, and expression of clustered genes encoding beta-hydroxybutyryl-coenzyme A (CoA) dehydrogenase, crotonase, and butyryl-CoA dehydrogenase from Clostridium acetobutylicum ATCC 824. J Bacteriol 178:3015-24 (1996) PMID:8655474
  Inui M et al. Expression of Clostridium acetobutylicum butanol synthetic genes in Escherichia coli. Appl Microbiol Biotechnol 77:1305-16 (2008) doi:10.1007/s00253-007-1257-5
